KEGG Map Display of Biosynthetic Cluster Genes
Supporting community annotation and user collaboration in the integrated microbial genomes (IMG) system. I-Min A. Chen, et al. BMC Genomics. 2016;17:307. PMC4847265, F9

KEGG Map Display of Biosynthetic Cluster Genes. An experimentally verified biosynthetic cluster from NCBI with Genbank ID X58833 has 6 genes (Fig. 9 (i)). The KEGG Map shows the genes in this cluster only partially covers the Actinorhodin pathway. The boxes colored in magenta in the pathway map are linked to genes of this cluster, while the boxes colored in purple are genes in the same genome but not in the cluster (Fig. 9 (ii)). By adding 5 additional upstream and downstream genes, a new cluster will be able to cover the entire pathway (Fig. 9 (iii))
